MNXR197270: reaction in the MetaNetX namespace

Reaction: sphing-4-enine (MNXM1364421) + octanoate (MNXM750) = N-octanoylsphing-4-enine (MNXM147181) + H2O (WATER)
Mass and charge balanced.

The same reaction in each source database:
- Rhea 45092: N-octanoylsphing-4-enine + H2O = octanoate + sphing-4-enine
